Pathway figure: Quest for genetic determinants of human longevity: challenges and insights
Paper: The quest for genetic determinants of human longevity: challenges and insights. Kaare Christensen, et al. Nat Rev Genet. ;7(6):436-448. PMC2726954, F2
Possible Homo sapiens genes, matched automatically to the figure's text: IGF1, IGF1R, PTEN, PDK1, AKT1, SGK1, AKT2

Caption: The C. elegans insulin–IGF-1 (insulin-like growth factor 1) like signal-transduction pathway is shown on the left, and human homologues of the proteins that are involved are shown on the right. This pathway involves a cascade of phosphorylation events that ultimately regulate the nuclear translocation of DAF-16 (REF. ). INS-N is an unknown insulin-like peptide, and DAF-2 is its cell-surface receptor, which has tyrosine kinase activity. AGE-1 encodes a phosphatidylinositol 3-kinase (PI3K). IP3 is phosphatidylinositol-3,4,5-trisphosphate (for simplicity, it is shown here as part of the pathway, although it is actually a membrane component), which is produced as a result of AGE-1 activity and activates PDK-1. PTEN is a phosphatase with IP3 substrate activity and suppresses AGE-1. PDK-1 is an IP3-dependent kinase that activates AKT-1, AKT-2 and SGK-1, which are serine/threonine kinases. DAF-16 is a forkhead class transcription factor that is homologous to the FOXO class of human transcription factors, and is probably orthologous to human FOXO3A. The target of rapamycin (TOR), JNK and RAS pathways also feed into the insulin-like signalling pathway at the level of DAF-16 regulation. TOR is a kinase that responds to intracellular amino acids, especially leucine, among other activities; RAS and JNK are involved in numerous signal-transduction cascades in mammals. Numerous other genes in which mutations lead to life extension in C. elegans (for example, sir-2 and mitochondrial genes) are not shown.
